Glycan: (GlcNAc)1 (P)1 (Ser)1
KEGG glycan G12444

Properties:
* Mass: 283.2 (Ser)
* Composition: (GlcNAc)1 (P)1 (Ser)1

Cross-references:
* CCSD
* GlyTouCan: G68544GH
* JCGGDB: JCGG-STR008690
